Enzyme: all-trans-retinol 3,4-desaturase
EC 1.14.19.53
Class: Oxidoreductases > Acting on paired donors, with incorporation or reduction of molecular oxygen > With oxidation of a pair of donors resulting in the reduction of O2 to two molecules of water
Systematic name: all-trans-retinol,reduced adrenodoxin:oxygen 3,4-oxidoreductase
Also called: CYP27C1 (gene name)

Reaction:
- all-trans-retinol + 2 reduced adrenodoxin + 2 H+ + O2 = all-trans-3,4-didehydroretinol + 2 oxidized adrenodoxin + 2 H2O

Reactions in KEGG:
- Retinol + 2 Reduced adrenal ferredoxin + 2 H+ + Oxygen <=> all-trans-3,4-Didehydroretinol + 2 Oxidized adrenal ferredoxin + 2 H2O (R11952)

Substrates:
- all-trans-retinol; reduced adrenodoxin; H+; O2

Products:
- all-trans-3,4-didehydroretinol; oxidized adrenodoxin; H2O

Pathways:
- Retinol metabolism (map00830)

Comment:
- A cytochrome P-450 (heme thiolate) enzyme found in vertebrates. The enzyme is also active with retinal and retinoic acid.

Orthologs:
- all-trans-retinol 3,4-desaturase (CYP27C1, K17951): human CYP27C1

History:
- EC 1.14.19.53 created 2018

References:
- Enright JM et al. Cyp27c1 Red-Shifts the Spectral Sensitivity of Photoreceptors by Converting Vitamin A1 into A2. Curr Biol 25:3048-57 (2015) PMID:26549260
- Kramlinger VM et al. Human cytochrome P450 27C1 catalyzes 3,4-desaturation of retinoids. FEBS Lett 590:1304-12 (2016) PMID:27059013
